Possible Homo sapiens genes, matched automatically to the figure's text: STAT3, KRT6A, CXCL5, CXCL3

Caption: (1) Treatment with EGFR-TKI or KRAS inhibitors may lead to AST. For patients with STK11/LKB1 mutations, the KRT6A gene is highly expressed in the AST transitional state. Under the influence of the local TME, M2-TAMs affects LSD1 and indirectly promotes the tumor cell proliferation and invasion process mediated by KRT6A, affecting treatment prognosis; (2) Tumor cells can induce neutrophils through TGFβ1 to promote EMT. In KRAS-driven LUAD, there is recruitment and infiltration of TANs mediated by CXCL3 and CXCL5. TET2 promotes neutrophil lipid transfer via STAT3-mediated CXCL5 expression. TANs inhibit T cell proliferation and reduce the secretion of IFN-γ and TNF-α, affecting the TIME and promoting the AST process; (3) IL-6/IL-17 indirectly influences the TIME of AST through the JAK-STAT signaling pathway, negatively regulating neutrophils, natural killer cells, effector T cells and dendritic cells, and positively regulating regulatory T cells and MDSCs. AST, adenosquamous transformation; M2-TAMs, M2 macrophages; TANs, tumor-associated neutrophils; TIME, tumor immune microenvironment; ADCC, antibody-dependent cell-mediated cytotoxicity; ASLC, adenosquamous lung carcinoma; LUAD, lung adenocarcinoma; EMT, Epithelial-Mesenchymal Transition. Use the website "https://www.figdraw.com/#/" for drawing
Paper: Unraveling the immune mechanisms and therapeutic targets in lung adenosquamous transformation. Haiyan Xu, et al. Front Immunol. 2025;16(NA). PMC12188374, F2
Pathway figure: (1) Treatment with EGFR-TKI or KRAS inhibitors may lead to AST
